Pathway figure: Neuroprotection mediated by the Wnt/Frizzled signaling pathway in early brain injury induced by subarachnoid hemorrhage.
Paper: Neuroprotection mediated by the Wnt/Frizzled signaling pathway in early brain injury induced by subarachnoid hemorrhage. Yang Wang, et al. Neural Regen Res. 2019 Jun;14(6):1013-1024. PMC6404485, Figure 9
Possible Homo sapiens genes, matched automatically to the figure's text: CD36, APC, CTNNB1

Caption: Schematic showing the role of the Wnt/Frizzled signaling pathway and potential mechanisms of the neuroprotective effect on early brain injury.Briefly, the Wnt/Frizzled signaling pathway is suppressed after SAH, which is accompanied by markedly decreasing Wnt1 protein secretion and expression. Weak interaction between extracellular Wnt1 and Frizzled1 cannot be mediated by sufficient β-catenin content inside the cell, and reduced β-catenin in the nucleus decreases PPAR-γ expression. Reduced PPAR-γ down-regulates CD36 expression, which promotes M2 microglia conversion. Alternatively, as low concentrations of intranuclear PPAR-γ cannot effectively antagonize nuclear factor-κB (NF-κB) factor, relevant inflammatory signaling pathways are activated, and release of inflammatory factors is inevitable, directly causing nerve cell damage and intensified early brain injury. SAH: Subarachnoid hemorrhage; PPAR: peroxisome proliferator-activated receptor; APC: adenomatous Polyposis Coli; FRZ: Frizzled; GSK: glycogen synthase kinase; LEF/TCF: lymphoid enhancer factor/T cell factor.
